Pathway figure: Schematic drawing illustrating the effects of Kir4.1 dysfunction on neural hyperexcitation and astrocytic BDNF expression
Paper: Role of Astrocytic Inwardly Rectifying Potassium (Kir) 4.1 Channels in Epileptogenesis. Masato Kinboshi, et al. Front Neurol. 2020;11:626658. PMC7786246, Figure 3
Automatic matches of the figure's words to Mus musculus gene names (unchecked): ras, Aqp4, Bdnf

Caption: Schematic drawing illustrating the effects of Kir4.1 dysfunction on neural hyperexcitation and astrocytic BDNF expression. Dysfunction (genetic mutation, down-regulated expression, and pharmacological blockade) of Kir4.1 channels increases extracellular K+ and glutamate at synapses and causes neural hyperexcitability. The dysfunction of Kir4.1 channels activates the Ras/Raf/MEK/ERK signaling pathway and facilitates BDNF expression in astrocytes. Based on these changes, astrocytic Kir4.1 channels play important roles in modulating seizure induction and epileptogenesis. Modified from Ohno et al. ().
